MNXR170398: reaction in the MetaNetX namespace

Reaction: diphosphate + AMP + dinor-OPDA-CoA = dinor-OPDA + ATP + CoA
Mass and charge balanced.
Compounds:
- diphosphate (MNXM11; chebi:33019), HO7P2, charge -3, SMILES [H]OP(=O)([O-])OP(=O)([O-])[O-]
- AMP (MNXM728294; chebi:456215), C10H12N5O7P, charge -2, SMILES NC1=NC=NC2=C1N=CN2[C@@H]1O[C@H](COP(=O)([O-])[O-])[C@@H](O)[C@H]1O
- dinor-OPDA-CoA (MNXM745512; chebi:138433), C37H54N7O18P3S, charge -4, SMILES CC/C=C\C[C@@H]1C(=O)C=C[C@@H]1CCCCCC(=O)SCCNC(=O)CCNC(=O)[C@H](O)C(C)(C)COP(=O)([O-])OP(=O)([O-])OC[C@H]1O[C@@H](N2C=NC3=C2N=CN=C3N)[C@H](O)[C@@H]1OP(=O)([O-])[O-]
- dinor-OPDA (MNXM166466; chebi:138432), C16H23O3, charge -1, SMILES CC/C=C\C[C@@H]1C(=O)C=C[C@@H]1CCCCCC(=O)[O-]
- ATP (MNXM3; chebi:30616), C10H12N5O13P3, charge -4, SMILES NC1=NC=NC2=C1N=CN2[C@@H]1O[C@H](COP(=O)([O-])OP(=O)([O-])OP(=O)([O-])[O-])[C@@H](O)[C@H]1O
- CoA (MNXM727276; chebi:57287), C21H32N7O16P3S, charge -4, SMILES CC(C)(COP(=O)([O-])OP(=O)([O-])OC[C@H]1O[C@@H](N2C=NC3=C2N=CN=C3N)[C@H](O)[C@@H]1OP(=O)([O-])[O-])[C@@H](O)C(=O)NCCC(=O)NCCS

The same reaction in each source database:
- Rhea 54960: dinor-OPDA + ATP + CoA = dinor-OPDA-CoA + AMP + diphosphate
